cenph (ZFIN:ZDB-GENE-081104-340)
Organism: Danio rerio
Type: Gene Ontology causal activity model

Annotated activities:
- cenph acts causally upstream of or within mitotic spindle organization [mutant phenotype: PMID 20573960]
- cenph acts causally upstream of or within chromosome segregation [mutant phenotype: PMID 20573960]